Apoptosis leads to Activation, Stellate cell
Key event relationship 1867, AOP-Wiki
Upstream event: Apoptosis
Downstream event: Activation, Stellate cell

Part of:
- Inhibition of N-linked glycosylation leads to liver injury (AOP 285)

Description:
Apoptosis in hepatocytes, leads to Kupffer cell activation and TGFβ1 expression. This in turn activates stellate cells and the activation of inflammation response.

Empirical evidence:
CHOP induced apoptosis of hepatocytes leads to activation of hepatic stellate cells (Campos et al., 2014)(Foufelle & Fromenty, 2016)(Iracheta-Vellve et al., 2016)(Zhang et al., 2016)(Guicciardi, Malhi, Mott, & Gores, 2013)

Uncertainties and inconsistencies:
This is a secondary effect of the apoptosis, which indirectly leads to livery injury through stellate cell activation, with the most likely injury being fibrosis.

References:
Campos, G., Schmidt-Heck, W., Ghallab, A., Rochlitz, K., Pietter, L., Medinas, D. B., … Godoy, P. (2014). The transcription factor CHOP, a central component of the transcriptional regulatory network induced upon CCl4 intoxication in mouse liver, is not a critical mediator of hepatotoxicity. Archives of Toxicology. https://doi.org/10.1007/s00204-014-1240-8
Foufelle, F., & Fromenty, B. (2016). Role of endoplasmic reticulum stress in drug-induced toxicity. Pharmacology Research & Perspectives. https://doi.org/10.1002/prp2.211
Guicciardi, M. E., Malhi, H., Mott, J. L., & Gores, G. J. (2013). Apoptosis and Necrosis in the Liver Maria. Comprehensive Physiology, 3(2), 977–1010. https://doi.org/10.1002/cphy.c120020.Apoptosis
Iracheta-Vellve, A., Petrasek, J., Gyongyosi, B., Satishchandran, A., Lowe, P., Kodys, K., … Szabo, G. (2016). Endoplasmic reticulum stress-induced hepatocellular death pathways mediate liver injury and fibrosis via stimulator of interferon genes. Journal of Biological Chemistry. https://doi.org/10.1074/jbc.M116.736991
Tamaki, N., Hatano, E., Taura, K., Tada, M., Kodama, Y., Nitta, T., … Uemoto, S. (2008). CHOP deficiency attenuates cholestasis-induced liver fibrosis by reduction of hepatocyte injury. American Journal of Physiology. Gastrointestinal and Liver Physiology, 294(2), G498-505. https://doi.org/10.1152/ajpgi.00482.2007
Zhang, Z., Li, B., Meng, X., Yao, S., Jin, L., Yang, J., … Ning, G. (2016). Berberine prevents progression from hepatic steatosis to steatohepatitis and fibrosis by reducing endoplasmic reticulum stress. Scientific Reports. https://doi.org/10.1038/srep20848